Automatic matches of the figure's words to Homo sapiens gene names (unchecked): ALAD, AN, UROS, COCH, UROD, CPOX, PPOX, FECH, C5

Caption: Tetrapyrrole synthesis. Enzymes working in particular steps of the synthesis are denoted by acronyms in boxes with their full names explained in the grey panel. Enzymatic steps (arrows) present in C. velia are in the grey oval. Changes in product structure are highlighted in red.
Paper: Using Diatom and Apicomplexan Models to Study the Heme Pathway of Chromera velia. Jitka Richtová, et al. Int J Mol Sci. 2021 Jun;22(12):6495. PMC8233740, F1
Pathway figure: Using Diatom and Apicomplexan Models to Study the Heme Pathway of Chromera velia
